Olfr417 (MGI:MGI:3030251)
Organism: Mus musculus
Type: Gene Ontology causal activity model

Annotated activities:
- Or10x1 acts causally upstream of or within sensory perception of smell [sequence alignment: PMID 14611657]
- Or10x1 acts causally upstream of or within G protein-coupled receptor signaling pathway [sequence alignment: PMID 14611657]
- Or10x1 has olfactory receptor activity [sequence alignment: PMID 14611657]
Other statements:
- Or10x1 (located in membrane) [sequence alignment: PMID 14611657]